NatA
Type: complex
Organism: Homo sapiens
Identifier: SIGNOR-C415
Members: NAA10, NAA15

Targets:
1. NatA (complex) up-regulates Protein_acetylation (phenotype) (indirect). PMID 21351257
2. NatA (complex) down-regulates the activity of CHEK2 by acetylation. PMID 21351257
3. NatA (complex) down-regulates the activity of H2AX by acetylation. PMID 21351257
4. NatA (complex) destabilizes HIF1A by acetylation. PMID 12464182